UDP-N-acetyl-D-galactosamine + iGb4-Cer <=> UDP + G02977
KEGG reaction R11322

## Equation
UDP-N-acetyl-D-galactosamine + iGb4-Cer <=> UDP + G02977

## Pathways
- Glycosphingolipid biosynthesis - globo and isoglobo series (map00603)
- Metabolic pathways (map01100)

## Enzymes
- globoside alpha-N-acetylgalactosaminyltransferase (EC 2.4.1.88)

## Orthologs
- globoside alpha-N-acetylgalactosaminyltransferase (GBGT1, K00722): human GBGT1
